Relations of Homo sapiens ZNF432 in Comparative Toxicogenomics Database, through Pathway Commons
This database curates links between chemicals and genes. Its gene-to-gene pairs are inferred by rule, often only because both genes are linked to the same chemical, so the cited papers may not show a direct effect.

ZNF432 has its state changed by AQP7 [PMID 11972053, 32406909]; AQP9 [PMID 11972053, 19341753, 32406909]; AS3MT [PMID 28537708, 32406909]; CTSL [PMID 23968587, 32406909]; GSTO1 [PMID 16930657, 32406909]; PNP [PMID 12928150, 19248796, 32406909]; SLCO1B1 [PMID 16479312, 32406909].
ZNF432 is affected by (+)-catechin [PMID 24763279]; 2,2',4,4'-Tetrabromodiphenyl ether [PMID 19095052]; N(alpha)-methyl-L-tryptophan [PMID 31054353]; Resveratrol [PMID 23557933]; acrylamide [PMID 32763439]; aflatoxin B1 [PMID 27153756]; all-trans-retinoic acid [PMID 33167477]; arsenite(3-) [PMID 23974009, 32406909]; benzo[a]pyrene [PMID 27901495]; cisplatin [PMID 27392435]; copper(II) sulfate [PMID 19549813]; doxorubicin [PMID 29803840]; ethyl methanesulfonate [PMID 23649840]; methyl methanesulfonate [PMID 23649840]; ozone [PMID 35430440]; paracetamol [PMID 29067470]; propanal [PMID 26079696]; valproic acid [PMID 23179753, 27188386, 28001369].
ZNF432 is in a complex with G3BP1.